OptFlux repository model iVS941: Glycine, serine, alanine, and threonine metabolism
Organism: Methanosarcina acetivorans C2A
3 reactions and 2 genes.
The model file names no subsystems; reactions are grouped by the subsystem or pathway that their identifiers have in BiGG, VMH, KEGG or MetaCyc, so a group may be only a fragment of its pathway.

- L Aspartate + ATP -> 4 Phospho L aspartate + ADP in the cytosol. aspartate kinase irreversible, encoded by MA_RS00690 [MA0131].
- L Serine + 5 6 7 8 Tetrahydrofolate -> Glycine + H2O + 5 10 Methylenetetrahydrofolate in the cytosol. glycine hydroxymethyltransferase, encoded by glyA [MA3520].
- L Threonine <-> Acetaldehyde + Glycine in the cytosol. Threonine Aldolase, encoded by glyA [MA3520].